Curated lipid reactions of one Mycobacterium tuberculosis H37Rv enzyme (SwissLipids):

- Fatty acyl-CoA + 1,2-diacyl-sn-glycero-3-phospho-[alpha-D-mannopyranosyl-(1->2)-D-myo-inositol] => 1,2-diacyl-sn-glycero-3-phospho-[alpha-D-6-acyl-mannopyranosyl-(1->2)-D-myo-inositol] + CoA [RHEA:47413]

The entry described above is Rv2611c (Phosphatidylinositol mannoside acyltransferase, P9WMB5), Mycobacterium tuberculosis H37Rv.